One subsystem of OptFlux repository model iVW583, a genome-scale metabolic model of an organism that the file does not name: 3 reactions and 3 genes.

1. D-alanine-D-alanine ligase, EC 6.3.2.4
   ATP + 2 DALA => ADP + ALAALA + PI  (cytoplasm)
   Genes: Contig1603.orf5

2. D-alanine-D-alanine ligase, EC 6.3.2.4
   ATP + 2 DALA => ADP + ALAALA + PI  (cytoplasm)
   Genes: Contig1906.orf2

3. D-alanine-D-alanine ligase, EC 6.3.2.4
   ATP + 2 DALA => ADP + ALAALA + PI  (cytoplasm)
   Genes: Contig2075.orf1

Subsystem: D-Alanine metabolism